MNXR179518: RXN-8037

Reaction: cis-2-coumarate (MNXM1107777) = coumarin (MNXM2111)
Not balanced or not checked.
Compounds:
- cis-2-coumarate (MNXM1107777; chebi:47921), C9H7O3, charge -1, SMILES O=C([O-])/C=C\C1=CC=CC=C1O
- coumarin (MNXM2111; chebi:28794), C9H6O2, charge 0, SMILES O=C1C=CC2=C(C=CC=C2)O1

The same reaction in each source database:
- ModelSEED rxn30941 (RXN-8037; reac_1006): 2-Coumarinate = Rattex
